COBL
Organism: Homo sapiens
Identifier: O75128
Protein name: Protein cordon-bleu

Regulation collected from pathway and interaction resources:
- Binding partners, no direction known: PACSIN1 [HINT, IntAct, SPIKE; PMID 33961781, 20936779, 31413325]; PACSIN2 [HINT, HuRI, IntAct; PMID 33961781, 35271311, 32296183]

Intercellular roles and location: intracellular, plasma membrane